Caption: A generalized schematic biosynthetic pathway of Cephalotaxus-derived alkaloids
Paper: Elicitor-mediated enhancement of secondary metabolites in plant species: a review. Abdul Razzaq, et al. Front Plant Sci. 2025;16(NA). PMC12585960, F2
Pathway figure: Elicitor-mediated enhancement of secondary metabolites in plant species: a review
